Itgb1bp2 (MGI:MGI:1353420)
Organism: Mus musculus
Type: Gene Ontology causal activity model

Annotated activities:
- Itgb1bp2 has calcium ion binding [direct assay: PMID 12965203]
- Itgb1bp2 has protein binding; input Hsp90aa1 [physical interaction: PMID 23184943]
- Itgb1bp2 has protein binding [physical interaction: PMID 23184943]
- Itgb1bp2 has protein binding; input Chordc1 [physical interaction: PMID 23184943]
- Itgb1bp2 has zinc ion binding [direct assay: PMID 12965203]
Other statements:
- Itgb1bp2 (located in Z disc) [direct assay: PMID 10506186]